MCD1 (SGD:S000002161)
Organism: Saccharomyces cerevisiae S288C
Type: Gene Ontology causal activity model

Annotated activities:
- MCD1 has chromatin binding [direct assay: PMID 18614046]
- MCD1 acts in establishment of mitotic sister chromatid cohesion [mutant phenotype: PMID 16962805]
- MCD1 acts in mitotic chromosome condensation [mutant phenotype: PMID 9335334]
- MCD1 acts in apoptotic process [mutant phenotype: PMID 18321989]
- MCD1 acts in replication-born double-strand break repair via sister chromatid exchange [mutant phenotype: PMID 16888651]
- MCD1 acts in double-strand break repair [mutant phenotype: PMID 23178808]
- MCD1 acts in DNA damage response [genetic interaction: PMID 27325700]
- MCD1 has protein kinase binding; input CDC5; input mitotic cohesin complex; part of G2/M transition of mitotic cell cycle [physical interaction: PMID 27325700]
Other statements:
- MCD1 (located in condensed nuclear chromosome) [direct assay: PMID 18614046]
- MCD1 (located in mitochondrion) [direct assay: PMID 18321989]
- MCD1 (located in nucleus) [direct assay: PMID 15282802]
- MCD1 (part of mitotic cohesin complex) [direct assay: PMID 9990856]